abscisic acid degradation to 7'-hydroxyabscisate

Organisms with evidence: not recorded in this copy
Source: MetaCyc

Reaction steps:
1. 2-cis-abscisate + a reduced [NADPH-hemoprotein reductase] + oxygen => 7'-hydroxyabscisate + an oxidized [NADPH-hemoprotein reductase] + H2O (EC 1.14.14.-; RXN-16465)
   enzyme: abscisic acid 7'-hydroxylase, gene not recorded

Identifier: PWY-7642
Pathway class: Abscisic Acid Degradation
Linked pathways: 2-cis-abscisate -> abscisic acid biosynthesis
Expected taxonomic range: Viridiplantae
Expected taxonomic range: Viridiplantae
